gerE regulon
Bacillus subtilis 168, CoryneRegNet 7

Regulator gene: BSU_28410, transcriptional regulator required for the expression of late spore coat genes

Targets (18):
Operon starting at BSU_19770
  - cgeC (BSU_19770), protein involved in maturation of the outermost layer of the spore: site CTGTTATTTGGTATGAGTCGAACGCCGTACCT, experimental (DBTBS), PMID 7592393
- cotA (BSU_06300), outer spore coat copper-dependent promiscuous laccase: experimental (DBTBS), PMID 1518043
Operon starting at BSU_11750
  - cotY (BSU_11750), outer spore coat protein (crust layer, insoluble fraction): site TGAATATATAGACGTTCACCCACA and TAGACGTTCACCCACAC, experimental (DBTBS), PMID 7519271
- cwlH (BSU_25710), N-acetylmuramoyl-L-alanine amidase: site CCCAACTTAGGTGATGTCAGG, experimental (DBTBS), PMID 10515909
Operon starting at BSU_10720
  - gerPA (BSU_10720), spore germination protein: experimental (DBTBS), PMID 10715007, 15383836
Operon starting at BSU_19780
  - cgeA (BSU_19780), spore outermost layer component: site CATTTTCCTTAAATAGATGAAAAATAGATCAG and TCGATTTATGGTATAGGCTATGTCCACTCCAT and CTGTTTCACAATATGTGCGACTTCGATTTATG and AATAGATGAAAAATAGATCAGGTACGGCGTTC and CTCCATTAAAAAATCAGCATTTTCCTTAAATA, experimental (DBTBS), PMID 7592393
- cotB (BSU_36050), spore coat protein (outer): site GAAAATGGGTATTCGCGGAA and AAAGCGACAATTAGGCTATTG, experimental (DBTBS), PMID 1518043
- cotC (BSU_17700), spore coat protein (outer): site ATCATTTGGACAGCCCTTTTTT and CGTTTGGGCCGATGAA, experimental (DBTBS), PMID 1518043
- cotD (BSU_22200), spore coat protein (inner): site CACACTTTTAAAATAGGTCTTTGCATCAGAAC and GCATCAGAACATGTACCCCTTATTTTTCATAA, experimental (DBTBS), PMID 10075739
- cotG (BSU_36070), spore morphogenetic protein: site TCCTTACAAATTTTAGGCTTTTATTTTTATAA, experimental (DBTBS), PMID 7814326
- cotH (BSU_36060), spore coat protein kinase: site AATAAAAGCCTAAAATTT, experimental (DBTBS), PMID 15470121
- cotM (BSU_17970), spore coat protein (outer): site TTATGCGTTCACCCATTTATACTC, experimental (DBTBS), PMID 9068633
Operon starting at BSU_05570
  - ydgB (BSU_05570), conserved hypothetical protein; putative germination protein: site CAAGGAACAATTGGGTGCAGCGGC, experimental (DBTBS), PMID 9068633
Operon starting at BSU_11780
  - cotV (BSU_11780), spore coat protein (insoluble fraction): site AAATTGGTTATTTTTATTATTC, experimental (DBTBS), PMID 7519271
  - cotX (BSU_11760), spore coat protein (insoluble fraction): site CAGGATATATGACTCAGTC and TAAAAAATAGGGTTCTTCATC, experimental (DBTBS), PMID 7519271
Operon starting at BSU_15930
  - ftsY (BSU_15950), signal recognition particle (docking protein): site GAAAGAAATGAAACGCCTGTATAAACAAAAAA and AAGAAGTCAAACTTGGACGAATGGAAGTCGAG, experimental (DBTBS), PMID 11021934
Operon starting at BSU_32640
  - sspG (BSU_32640), small acid-soluble spore protein: site TAATGTGGAAAAACCGCGAAGTTCGTCCAATCT and TTACCAAATCAAATGCTTTCCTTCGACCTTTT, experimental (DBTBS), PMID 9852018
Operon starting at BSU_11800
  - yjcZ (BSU_11809), putative type I toxin: site TATGATCAATCGTAAATCCGCAAACGCCCTATGCGAATATCCAAGC, experimental (DBTBS), PMID 14523132
